HCK: innate immunity interactions
Curated in InnateDB. Organism: Homo sapiens.

- HCK physically interacts with Stat3 (physical interaction). gst pull down, epithelial cell, ovary, PMID 12244095
- SH3KBP1 interacts with HCK (physical association). anti tag coimmunoprecipitation, T cell, T-lymphoblastic leukemia cell line, PMID 15707590; affinity chromatography technology, PMID 15707590